Ortholog: mitogen-activated protein kinase kinase kinase 14
KEGG ortholog K04466
Symbol: MAP3K14, NIK
EC: 2.7.11.25

[Pathways]
- MAPK signaling pathway (map04010)
- NF-kappa B signaling pathway (map04064)
- Apoptosis (map04210)
- Osteoclast differentiation (map04380)
- C-type lectin receptor signaling pathway (map04625)
- T cell receptor signaling pathway (map04660)
- TNF signaling pathway (map04668)
- Intestinal immune network for IgA production (map04672)
- Alcoholic liver disease (map04936)
- Epithelial cell signaling in Helicobacter pylori infection (map05120)
- Human T-cell leukemia virus 1 infection (map05166)
- Epstein-Barr virus infection (map05169)
- Chemical carcinogenesis - reactive oxygen species (map05208)

[Diseases]
- Combined immunodeficiency (H00093)

[Functional classification]
- KEGG Orthology (KO) > Brite Hierarchies > Protein families: metabolism > Protein kinases
- Enzymes > 2. Transferases > 2.7  Transferring phosphorus-containing groups > 2.7.11  Protein-serine/threonine kinases > 2.7.11.25  mitogen-activated protein kinase kinase kinase
- Protein kinases > Serine/threonine kinases: STE group > Other

[Genes in model organisms]
- Homo sapiens (human): MAP3K14
- Mus musculus (house mouse): Map3k14
- Rattus norvegicus (rat): Map3k14
- Danio rerio (zebrafish): map3k14a, map3k14b

[Cross-references]
- GO: 0004709

[References]
- Malinin NL et al. MAP3K-related kinase involved in NF-kappaB induction by TNF, CD95 and IL-1. Nature 385:540-4 (1997) PMID:9020361
- Liao G et al. Regulation of the NF-kappaB-inducing kinase by tumor necrosis factor receptor-associated factor 3-induced degradation. J Biol Chem 279:26243-50 (2004) doi:10.1074/jbc.M403286200
